MNXR168402: tRNA(Met) cytidine acetyltransferase

Reaction: cytidine(34) in elongator tRNA(Met) + acetyl-CoA + ATP + H2O = N(4)-acetylcytidine(34) in elongator tRNA(Met) + ADP + CoA + phosphate
Not balanced or not checked.
EC numbers: 2.3.1.193 (tRNA(Met) cytidine acetyltransferase)

The same reaction in each source database:
- Rhea 43788: cytidine(34) in elongator tRNA(Met) + acetyl-CoA + ATP + H2O = N(4)-acetylcytidine(34) in elongator tRNA(Met) + ADP + phosphate + CoA + H(+)
